Automatic matches of the figure's words to Homo sapiens gene names (unchecked): PLCG2, PLCG1, LCK, ITK, VAV1, BCL10, CDC42, REL, FOS, JUN, LAT, CD36, CD4, CD28

Caption: PLC-γ1 deficiency perturbs phosphorylation on canonical TCR signaling proteins. The canonical TCR signaling pathway is depicted, along with quantitative Jgamma1 to Jgamma1.WT ratio heatmaps depicting altered phosphorylation profiles of select sites. The interpretation of the heatmap color scheme as well as the white dots is the same as that described in Materials and Methods and .
Paper: A PLC-γ1 Feedback Pathway Regulates Lck Substrate Phosphorylation at the T Cell Receptor and SLP-76 Complex. Judson Belmont, et al. J Proteome Res. ;16(8):2729-2742. PMC5549626, Figure 2
Pathway figure: PLCG1 deficiency perturbs phosphorylation on canonical TCR signaling proteins
